brd2a (ZFIN:ZDB-GENE-990415-248)
GO-CAM causal activity model. Organism: Danio rerio.

Annotated activities:
- brd2a acts causally upstream of or within thrombocyte differentiation [PMID 25010335]
- brd2a acts causally upstream of or within spinal cord development [PMID 28549975]
- brd2a has no recorded molecular function [GO_REF:0000015]
- brd2a acts causally upstream of or within regulation of apoptotic process [PMID 28549975]
- brd2a acts causally upstream of or within midbrain-hindbrain boundary development [PMID 28549975]
- brd2a acts causally upstream of or within hindbrain development [PMID 28549975]
Other statements:
- brd2a has no recorded location [GO_REF:0000015]